Ocrl, oculocerebrorenal syndrome of Lowe (Rattus norvegicus)
============================================================

Lipid-related gene in the LIPID MAPS Proteome Database (LMP013408). Gene ID 317576. UniProt R9PXS2.

Map Location: Xq35
Summary: mutation in human OCRL causes Lowe syndrome, also known as oculocerebrorenal syndrome; mouse homolog RIKEN cDNA 9530014D17 possesses an inositol polyphosphate phosphatase domain [RGD, Feb 2006]
KEGG pathways: Inositol phosphate metabolism; Metabolic pathways; Phosphatidylinositol signaling system
Reactome pathways: Clathrin derived vesicle budding; Golgi Associated Vesicle Biogenesis; Inositol phosphate metabolism; Membrane Trafficking; Metabolism; Metabolism of lipids and lipoproteins; Phospholipid metabolism; PI Metabolism; Rho GTPase cycle; Signaling by Rho GTPases; Signal Transduction; Synthesis of IP2, IP, and Ins in the cytosol; Synthesis of IP3 and IP4 in the cytosol; Synthesis of PIPs at the Golgi membrane; trans-Golgi Network Vesicle Budding
GO function: phosphatidylinositol-4,5-bisphosphate 5-phosphatase activity (IEA); Rac GTPase activator activity (IEA)
GO process: cilium assembly (IEA); in utero embryonic development (IEA); phosphatidylinositol dephosphorylation (IEA); regulation of Rac GTPase activity (IEA); signal transduction (IEA)
GO component: clathrin-coated vesicle (IEA); early endosome (IEA); extracellular vesicular exosome (IEA); nucleus (IEA); photoreceptor outer segment (IEA); plasma membrane (IEA); trans-Golgi network (IEA)
Domains: Endonuclease/exonuclease/phosphatase; Inositol polyphosphate-related phosphatase; Rho GTPase activation protein; Rho GTPase-activating protein domain